Rosiglitazone Metabolism Pathway (SMP0000653, PW000629)

Organism: Homo sapiens
Category: Metabolite Pathway / Drug Metabolism

Summary:
Rosiglitazone is an anti-diabetic drug in the thiazolidinedione class of drugs. It is extensively metabolized in the liver by the cytochrome p450 enzymes CYP2C8 and CYP2C9 to para-hydroxy rosiglitazon, ortho-hydroxy rosiglitazone and N-desmethyl rosiglitazone. N-desmethyl rosiglitazone is the major metabolite and is further metabolized to N-desmethyl-p-hydroxyrosiglitazone, N-desmethyl glucuronide rosiglitazone and N-desmethyl-O-hydroxy rosiglitazone. Both para-hydroxy rosiglitazon and ortho-hydroxy rosiglitazone are excreted as sulfated or glucuronidated metabolites.

Steps:
1. Transport: Rosiglitazone [Extracellular Space] => Rosiglitazone [Cytoplasm]; transporter: Solute carrier organic anion transporter family member 1B1 (SLCO1B1)
2. NADH + Oxygen + Rosiglitazone => Water + N-desmethylrosiglitazone + Formaldehyde + NAD; catalysed by Cytochrome P450 2C9 (CYP2C9), Cytochrome P450 2C8 (CYP2C8); EC 1.14.14.1; in Endoplasmic Reticulum Membrane
3. N-desmethylrosiglitazone => N-Desmethyl-p-hydroxyrosiglitazone
4. N-Desmethyl-p-hydroxyrosiglitazone => N-Desmethyl-p-O-sulfate rosiglitazone
5. N-desmethylrosiglitazone => N-Desmethyl-O-hydroxy rosiglitazone
6. N-Desmethyl-O-hydroxy rosiglitazone => N-Desmethyl-o-O-sulfate rosiglitazone
7. N-desmethylrosiglitazone => N-desmethyl glucuronide rosiglitazone
8. Rosiglitazone => N-Despyridinyl rosiglitazone
9. Oxygen + Rosiglitazone + NADPH + Hydrogen Ion => Water + ortho-hydroxyrosiglitazone + NADP; catalysed by Cytochrome P450 2C9 (CYP2C9), Cytochrome P450 2C8 (CYP2C8); EC 1.14.14.1; in Endoplasmic Reticulum Membrane
10. ortho-hydroxyrosiglitazone => o-O-glucuronide rosiglitazone
11. ortho-hydroxyrosiglitazone => N-Desmethyl-O-hydroxy rosiglitazone
12. Oxygen + Rosiglitazone + NADPH + Hydrogen Ion => Water + para-hydroxyrosiglitazone + NADP; catalysed by Cytochrome P450 2C8 (CYP2C8), Cytochrome P450 2C9 (CYP2C9); EC 1.14.14.1; in Endoplasmic Reticulum Membrane
13. para-hydroxyrosiglitazone => N-Desmethyl-p-hydroxyrosiglitazone
14. para-hydroxyrosiglitazone => p-O-sulfate rosiglitazone
15. para-hydroxyrosiglitazone => p-O-glucuronide rosiglitazone
16. Rosiglitazone => Phenoxyacetic acid derivative

Proteins:
Cytochrome P450 2C8 (CYP2C8, P10632); Cytochrome P450 2C9 (CYP2C9, P11712); Solute carrier organic anion transporter family member 1B1 (SLCO1B1, Q9Y6L6)

Metabolites:
Formaldehyde; Hydrogen Ion; N-Desmethyl-O-hydroxy rosiglitazone; N-Desmethyl-o-O-sulfate rosiglitazone; N-Desmethyl-p-O-sulfate rosiglitazone; N-Desmethyl-p-hydroxyrosiglitazone; N-Despyridinyl rosiglitazone; N-desmethyl glucuronide rosiglitazone; N-desmethylrosiglitazone; NAD; NADH; NADP; NADPH; Oxygen; Phenoxyacetic acid derivative; Rosiglitazone; Water; o-O-glucuronide rosiglitazone; ortho-hydroxyrosiglitazone; p-O-glucuronide rosiglitazone; p-O-sulfate rosiglitazone; para-hydroxyrosiglitazone

References:
PMID 10358072, PMID 10601278, PMID 10644574, PMID 11668219, PMID 3500169, PMID 3697070, PMID 2827463, PMID 14702039